cntn2 (ZFIN:ZDB-GENE-990630-12)
GO-CAM causal activity model. Organism: Danio rerio.

Annotated activities:
- cntn2 acts causally upstream of or within neuron migration [genetic interaction: PMID 19013446]
- cntn2 acts causally upstream of or within central nervous system development [mutant phenotype: PMID 16280593]
- cntn2 acts causally upstream of or within axon extension involved in regeneration [mutant phenotype: PMID 23285014]
- cntn2 acts causally upstream of or within axonogenesis [mutant phenotype: PMID 18289389]
- cntn2 acts causally upstream of or within positive regulation of axon extension [mutant phenotype: PMID 16280593]